Causal activity model. Organism: Homo sapiens.

1. protein-containing complex destabilizing activity, enabled by PTP4A2 [direct assay: PMID 36972446]
   input: CNNM3 [PMID 36972446]
   part of: magnesium ion homeostasis [PMID 36972446]
   directly negatively regulates (-) step 2 (CNNM3 transporter inhibitor activity) [direct assay: PMID 36972446]

2. transporter inhibitor activity, enabled by CNNM3 [direct assay: PMID 36972446]
   input: TRPM7 [PMID 36972446]
   occurs in: plasma membrane [PMID 36972446]
   part of: magnesium ion homeostasis [PMID 36972446]
   directly negatively regulates (-) step 3 (TRPM7 magnesium ion transmembrane transporter activity) [direct assay: PMID 36972446]

3. magnesium ion transmembrane transporter activity, enabled by TRPM7 [direct assay: PMID 35561741]
   occurs in: plasma membrane [PMID 35561741]
   part of: magnesium ion homeostasis [PMID 12887921]

Gene products: CNNM3, PTP4A2, TRPM7

Model: PTP4A2 destabilizes the association between CNNM3 and TRPM7, relieving inhibition of TRPM7 (Human).